Organism: Homo sapiens
Source: UniProt family, family

Members (6):
BTG1, BTG2, BTG3, BTG4, TOB1, TOB2

Category: BTG